Equation: prostaglandin E1 + NADP(+) = 15-oxoprostaglandin E1 + NADPH + H(+)
Left side:
- prostaglandin E1 [prostaglandin E1(1−)]: CHEBI:57397; formula C20H33O5, charge -1; SMILES CCCCC[C@H](O)/C=C/[C@H]1[C@H](O)CC(=O)[C@@H]1CCCCCCC(=O)[O-]
- NADP(+) [NADP(3−)]: CHEBI:58349; formula C21H25N7O17P3, charge -3; SMILES NC(=O)c1ccc[n+]([C@@H]2O[C@H](COP(=O)([O-])OP(=O)([O-])OC[C@H]3O[C@@H](n4cnc5c(N)ncnc54)[C@H](OP(=O)([O-])[O-])[C@@H]3O)[C@@H](O)[C@H]2O)c1
Right side:
- 15-oxoprostaglandin E1 [15-dehydro-prostaglandin E1(1−)]: CHEBI:57401; formula C20H31O5, charge -1; SMILES CCCCCC(=O)/C=C/[C@H]1[C@H](O)CC(=O)[C@@H]1CCCCCCC(=O)[O-]
- NADPH [NADPH(4−)]: CHEBI:57783; formula C21H26N7O17P3, charge -4; SMILES NC(=O)C1=CN([C@@H]2O[C@H](COP(=O)([O-])OP(=O)([O-])OC[C@H]3O[C@@H](n4cnc5c(N)ncnc54)[C@H](OP(=O)([O-])[O-])[C@@H]3O)[C@@H](O)[C@H]2O)C=CC1
- H(+) [hydron]: CHEBI:15378; formula H, charge 1; SMILES [H+]
Reaction SMILES (left to right): CCCCC[C@H](O)/C=C/[C@H]1[C@H](O)CC(=O)[C@@H]1CCCCCCC(=O)[O-].NC(=O)C1=CC=C[N+]([C@@H]2O[C@H](COP(=O)([O-])OP(=O)([O-])OC[C@H]3O[C@@H](N4C=NC5=C4N=CN=C5N)[C@H](OP(=O)([O-])[O-])[C@@H]3O)[C@@H](O)[C@H]2O)=C1>>CCCCCC(=O)/C=C/[C@H]1[C@H](O)CC(=O)[C@@H]1CCCCCCC(=O)[O-].NC(=O)C1=CN([C@@H]2O[C@H](COP(=O)([O-])OP(=O)([O-])OC[C@H]3O[C@@H](N4C=NC5=C4N=CN=C5N)[C@H](OP(=O)([O-])[O-])[C@@H]3O)[C@@H](O)[C@H]2O)C=CC1.[H+]
Status: approved, chemically balanced.

Enzymes curated in Swiss-Prot (8 proteins, 8 organisms):
- Homo sapiens (Human): CBR1 (P16152; physiological direction left-to-right; experimental; PMID:7005231)
- Bos taurus (Bovine): CBR1 (Q3SZD7; physiological direction left-to-right; by similarity)
- Macaca fascicularis (Crab-eating macaque) (Cynomolgus monkey): CBR1 (Q8MI29; physiological direction left-to-right; by similarity)
- Mus musculus (Mouse): Cbr1 (P48758; physiological direction left-to-right; by similarity)
- Oryctolagus cuniculus (Rabbit): CBR1 (P47844; physiological direction left-to-right; by similarity)
- Pongo abelii (Sumatran orangutan) (Pongo pygmaeus abelii): CBR1 (Q5RCU5; physiological direction left-to-right; by similarity)
- Rattus norvegicus (Rat): Cbr1 (P47727; physiological direction left-to-right; by similarity)
- Sus scrofa (Pig): CBR1 (Q28960; physiological direction left-to-right; by similarity)

Literature: PMID:803247, PMID:234431

Enzyme classification: EC 1.1.1.197, 15-hydroxyprostaglandin dehydrogenase (NADP(+))
Gene Ontology function: GO:0047021 15-hydroxyprostaglandin dehydrogenase (NADP+) activity
Cross-references: MetaCyc 1.1.1.197-RXN; KEGG R04552
Rhea entry RHEA:11636.
